Kinetic measurements of one enzymatic reaction
Haemophilus influenzae: ribitol-5-phosphate 2-dehydrogenase (NADP+) (EC 1.1.1.405), bcs1 (Q48230). Source: Reduction precedes cytidylyl transfer without substrate channeling in distinct active sites of the bifunctional CDP-ribitol synthase from Haemophilus influenzae (PMID 11305920).
  - forward direction; activated by CTP; rate law Michaelis-Menten; recombinant; pH 7.2, 25 °C; concentration(CTP) 8.5e-05 M, kcat 0.5 ± 0.02 s^-1, Km(D-Erythrose 4-phosphate) 3.8e-05 ± 3.8e-06 M, kcat/Km(D-Erythrose 4-phosphate) 1.3e+04 M^-1 s^-1

Reaction: H+ + NADPH + D-Erythrose 4-phosphate <-> NADP+ + D-Erythritol 4-phosphate (SABIO-RK)
MetaNetX Reaction: MNXR131045